MNXR181312: alcohol dehydrogenase [NAD(P)+]

Reaction: neral + NADP(+) = (R)-(+)-citronellal + NADPH
Not balanced or not checked.
EC numbers: 1.1.1.71 (alcohol dehydrogenase [NAD(P)(+)])

The same reaction in each source database:
- ModelSEED rxn35977 (alcohol dehydrogenase [NAD(P)+]; ALCOHOL-DEHYDROGENASE-NADP+-RXN.c.metaexp.CPD-12885_CPD-9762_NADP_NADPH; alcohol dehydrogenase [NAD(P)]; alcohol:NAD(P)+ oxidoreductase; aldehyde reductase (NADPH/NADH); retinal reductase): NADP + 3 H+ + Neral = NADPH + (R)-(+)-Citronellal
